RHEA:58916: squalene + 2 Fe(II)-[cytochrome b5] + O2 + 2 H(+) = (S)-2,3-epoxysqualene + 2 Fe(III)-[cytochrome b5] + H2O

Participants:
- squalene: CHEBI:15440; formula C30H50, charge 0; SMILES CC(C)=CCC/C(C)=C/CC/C(C)=C/CC/C=C(\C)CC/C=C(\C)CCC=C(C)C
- O2 [dioxygen]: CHEBI:15379; formula O2, charge 0; SMILES O=O
- 2 x Fe(II)-[cytochrome b5]: GENERIC:10438; reactive part Fe(2+) (CHEBI:29033)
- 2 x H(+) [hydron]: CHEBI:15378; formula H, charge 1; SMILES [H+]
- (S)-2,3-epoxysqualene: CHEBI:15441; formula C30H50O, charge 0; SMILES CC(C)=CCC/C(C)=C/CC/C(C)=C/CC/C=C(\C)CC/C=C(\C)CC[C@@H]1OC1(C)C
- H2O [water]: CHEBI:15377; formula H2O, charge 0; SMILES O
- 2 x Fe(III)-[cytochrome b5]: GENERIC:10439; reactive part Fe(3+) (CHEBI:29034)
Reaction SMILES (left to right): CC(C)=CCC/C(C)=C/CC/C(C)=C/CC/C=C(\C)CC/C=C(\C)CCC=C(C)C.[Fe+2].[Fe+2].O=O.[H+].[H+]>>CC(C)=CCC/C(C)=C/CC/C(C)=C/CC/C=C(\C)CC/C=C(\C)CC[C@@H]1OC1(C)C.[Fe+3].[Fe+3].[H]O[H]
Status: approved, chemically balanced.

Enzymes curated in Swiss-Prot (1 proteins, 1 organisms):
- Phaeodactylum tricornutum (strain CCAP 1055/1): PHATRDRAFT_45494, Alternative squalene epoxidase (B7FXW1; experimental; PMID:30478288)

Literature: PMID:30478288
